Organism: Thermus aquaticus

Sub-pathway: pyruvate from D-glyceraldehyde 3-phosphate
Step 1 of 5: Glyceraldehyde-3-phosphate dehydrogenase, gene gap, UniProt P00361, EC 1.2.1.12
  D-glyceraldehyde 3-phosphate + phosphate + NAD(+) = (2R)-3-phospho-glyceroyl phosphate + NADH + H(+) [RHEA:10300]
  Location: Cytoplasm
  Function: Catalyzes the oxidative phosphorylation of glyceraldehyde 3-phosphate (G3P) to 1,3-bisphosphoglycerate (BPG) using the cofactor NAD. The first reaction step involves the formation of a hemiacetal intermediate between G3P and a cysteine residue, and this hemiacetal intermediate is then oxidized to a thioester, with concomitant reduction of NAD to NADH. The reduced NADH is then exchanged with the second NAD, and the thioester is attacked by a nucleophilic inorganic phosphate to produce BPG.
  Evidence for the pathway: curator inference

Pathway: glycolysis (carbohydrate degradation) in Thermus aquaticus.
